A glycan

Properties
Mass: 1151 (Ser/Thr)
Composition: (Gal)1 (GalNAc)2 (Neu5Ac)2 (Ser/Thr)1

Classification
Blood groups and carbohydrate antigens [br08110.html] > Sid blood group
Glycan epitopes [br08111.html]

Name of this glycan: Cad antigen
KEGG glycan G10906
Also called: (Gal)1 (GalNAc)2 (Neu5Ac)2 (Ser/Thr)1

Cross-references
CCSD
GlyTouCan: G16370GQ
JCGGDB: JCGG-STR025975

References
Hiraiwa N et al. Gangliosides and sialoglycoproteins carrying a rare blood group antigen  determinant, Cad, associated with human cancers as detected by specific  monoclonal antibodies. Cancer Res 50:5497-503 (1990) PMID:2167157
Conzelmann A and Lefrancois L. Monoclonal antibodies specific for T cell-associated carbohydrate determinants  react with human blood group antigens CAD and SDA. J Exp Med 167:119-31 (1988) PMID:2447219
